# Acadsb, acyl-Coenzyme A dehydrogenase, short/branched chain (Mus musculus)

Lipid-related gene in the LIPID MAPS Proteome Database (LMP002224). Gene ID 66885. UniProt Q9DBL1.

Synonyms: 1300003O09Rik; BB066609
Alternate names: short/branched chain specific acyl-CoA dehydrogenase, mitochondrial; SBCAD; 2-MEBCAD; 2-methylbutyryl-CoA dehydrogenase; 2-methylbutyryl-coenzyme A dehydrogenase; 2-methyl branched chain acyl-CoA dehydrogenase
Map Location: 7 7 F4
EC Number: 1.3.8.5
Catalytic Activity: 2-methylbutanoyl-CoA + electron-transfer flavoprotein = (E)-2-methylbut-2-enoyl-CoA + reduced electron- transfer flavoprotein + H(+).
Catalytic Activity: Acyl-CoA + acceptor = 2,3-dehydroacyl-CoA + reduced acceptor.
Cofactor: Name=FAD; Xref=ChEBI:CHEBI:57692; Evidence={ECO:0000250};
Function: Has greatest activity toward short branched chain acyl- CoA derivative such as (s)-2-methylbutyryl-CoA, isobutyryl-CoA, and 2-methylhexanoyl-CoA as well as toward short straight chain acyl-CoAs such as butyryl-CoA and hexanoyl-CoA. Can use valproyl- CoA as substrate and may play a role in controlling the metabolic flux of valproic acid in the development of toxicity of this agent (By similarity). {ECO:0000250}.
Pathway: Lipid metabolism; mitochondrial fatty acid beta- oxidation.
Similarity: Belongs to the acyl-CoA dehydrogenase family. {ECO:0000305}.
Subcellular Location: Mitochondrion matrix {ECO:0000305}.
Subunit: Homotetramer. {ECO:0000250}.
KEGG pathways: Fatty acid degradation; Fatty acid metabolism
BioCyc pathways: isoleucine degradation
Reactome pathways: Branched-chain amino acid catabolism
GO function: acyl-CoA dehydrogenase activity (IEA); flavin adenine dinucleotide binding (IEA)
GO process: fatty acid metabolic process (IEA)
GO component: extracellular vesicular exosome (IEA); mitochondrion (IDA)
Domains: Acyl-CoA dehydrogenase, conserved site; Acyl-CoA dehydrogenase/oxidase C-terminal; Acyl-CoA dehydrogenase/oxidase, N-terminal; Acyl-CoA dehydrogenase/oxidase, N-terminal and middle domain; Acyl-CoA oxidase/dehydrogenase, central domain